Recent achievements in the synthesis of benzimidazole derivatives
Recent achievements in the synthesis of benzimidazole derivatives. Nguyen Thi Chung, et al. RSC Adv. 2023 Oct 31;13(46):32734-32771. PMC10628531, S127

Mahesh et al. established a novel methodology toward substituted benzimidazoles from anilines, aldehydes, and TMSN3. The one-pot, multicomponent reaction proceeds smoothly to afford products in modest to good yields with broad substrate scope (). A reaction pathway was also described.
